SFL2 regulon (part 2 of 3)
Candida albicans SC5314, YEASTRACT+

Systematic name: C5_04830W_A
Product: Sfl2p
Targets: 4508 genes: 214 with DNA binding evidence, 4475 with expression evidence, 181 with both
Sign: positive means that the factor raises the gene's expression

C7_04090C_A, C7_04210C_A, C7_04240C_A, C7_04260W_A, C7_04280C_A, C7_04310C_A, C7_04340C_A, CAN1, CAN2, CAP4, CAR2, CAS4, CAS5, CBK1, CCR4, CCT2, CCT3, CCT5, CCT6, CCT8, CDA2, CDC11, CDC14, CDC19, CDC24,
CDC39, CDC45, CDC46, CDC47, CDC48, CDC5, CDC60, CDC73, CDH1, CDL1, CDR1, CDR2, CEF1, CEF3, CEM1, CET1, CFL1, CFL2, CFL5, CGT1, CHA1, CHO1, CHS1, CHS5, CHT1,
CHT2, CHT3, CIS2, CKA1, CLB2, CLG1, CLN3, CNH1, CNT, COF1, COQ6, COX1, COX7, COX9, CPH2, CPY1, CRH11, CRH12, CRK1, CRN1, CRZ1, CRZ2, CR_00040C_A, CR_00060C_A, CR_00090C_A,
CR_00110W_A, CR_00130C_A, NGS1, CR_00230W_A, CR_00280C_A, CR_00350W_A, CR_00890C_A, CR_00910W_A, TAF10, CR_01170W_A, CR_01410C_A, CR_01420W_A, CR_01440C_A, CR_01490C_A, CR_01630C_A, CR_01770C_A, CR_01780W_A, BIO3, CR_01950W_A, CR_02030C_A, FRK1, CR_02430C_A, CR_02460W_A, CR_02470W_A, CR_02610C_A,
CR_02970C_A, CR_03440W_A, CR_03520C_A, CR_03590C_A, CR_03620C_A, CR_03700C_A, TAF12L, CR_03980W_A, CR_04110W_A, CR_04120C_A, CR_04160C_A, CR_04170W_A, CR_04240C_A, CR_04300W_A, CR_04390C_A, CR_04450C_A, CR_05450C_A, CR_05460W_A, CR_05550C_A, MDM36, CR_05900W_A, CR_06030C_A, CR_06040W_A, CR_06060W_A, CR_06140W_A,
CR_06290C_A, HRD1, CR_06550C_A, CR_06680C_A, CR_06850C_A, CR_07080W_A, CR_07160C_A, CR_07170W_A, CR_07190W_A, CR_07250C_A, CR_07460C_A, CR_07480W_A, FUN30, CR_07760W_A, CR_07910C_A, CR_07940W_A, CR_08000C_A, CR_08040W_A, CR_08050C_A, CR_08200C_A, CR_08280W_A, CR_08290W_A, CR_08300C_A, CR_08330W_A, CR_08410W_A,
CR_08430W_A, CR_08440W_A, CR_08470W_A, CR_08480C_A, CR_08500W_A, CR_08550W_A, CR_08590W_A, CR_08640C_A, CR_08680C_A, CR_08710W_A, CR_08900C_A, CR_08940W_A, SLP3, CR_09330C_A, CR_09640C_A, CR_09800C_A, CR_10040W_A, CR_10230W_A, CR_10410C_A, CR_10470C_A, CR_10510W_A, CR_10530W_A, CR_10610C_A, BPL1, CR_10640W_A,
CR_10750C_A, CR_10760C_A, CR_10770W_A, CR_10800C_A, CR_10810C_A, SMD1, CR_10830C_A, CSA1, CSA2, CSC25, CSE4, CST20, CTA3, CTA4, CTA7, CTA8, CTR1, CUP1, CUP5, CUP9, CWT1, CYC3, CYK3, CYM1, CYP5,
CYS3, CZF1, DAD4, DAL1, DAL9, DBF4, DBP2, DBP3, DBP7, DBP8, DCP2, DCW1, DDI1, DDR48, DED1, DED81, DEF1, DEM1, DES1, DFG5, DIP2, DIP5, DLD1, DLD2, DOA1,
DOA4, DOG1, DOT6, DPM2, DPP2, DRG1, DRS1, DTD2, DUR1,2, DUS4, DUT1, DYN1, EAF7, EAP1, ECI1, ECM14, ECM15, ECM17, ECM29, ECM3, ECM33, ECM42, ECM7, EFB1, EFG1,
EFT2, EGD2, ELF1, EMC9, ENA2, ENA21, ENG1, ENO1, ENP2, ENT3, EPL1, ERB1, ERG10, ERG12, ESS1, EST1, ETR1, EXO1, FAD3, FAL1, FAS1, FAS2, FAT1, FAV2, FAV3,
FBA1, FCY2, FCY23, FDH3, FET31, FET34, FGR3, FGR32, FGR41, FGR50, FGR6-10, FHL1, FKH2, FLC2, FLO8, FLO9, FLU1, FMA1, FMP27, FRE3, FRE30, FRE7, FRP3, FRS1, FTR2,
FUM12, FUN12, GAL4, GAP4, GAP5, GAP6, GAR1, GAT1, GBP2, GCD11, GCD6, GCN1, GCN20, GCN3, GCV2, GDA1, GDH2, GDH3, GDI1, GGA2, GIN4, GIS2, GIT1, GLC7, GLK4,
GLN1, GLN3, GLN4, GLO3, GND1, GNP1, GOR1, GPD2, GPM1, GPR1, GPT1, GRF10, GSC1, GSL2, GUA1, GUS1, GUT2, GYP1, HAL21, HAL22, HAP5, HAS1, HAT2, HBR1, HBR3,
HCA4, HEM1, HEM15, HEM2, HET1, HEX1, HGT10, HGT14, HGT20, HGT7, HGT8, HHF1, HHF22, HHO1, HHT2, HHT21, HIS1, HIS4, HMO1, HMT1, HMX1, HNT2, HOG1, HOM2, HPC2,
HRT1, HSE1, HSL1, HSP12, HST7, HTA1, HTA2, HTB1, HTS1, HYR3, HYR4, IAH1, IDH1, IDH2, IDP1, IFF3, IFF5, IFF9, IFM1, IFM3, IFU5, IHD1, ILS1, ILV1, ILV3,
ILV5, IML2, IMP4, INO1, INO2, INP51, INT1, IPP1, IQG1, IRO1, IRS4, ISC1, ITS2, KEL1, KEM1, KEX2, KGD1, KIN2, KIS1, KRE30, KRE9, KRS1, LAB5, LAP4, LAP41,
LAS1, LAT1, LEU1, LEU2, LEU3, LEU4, LIG1, LIG4, LIP5, LIP8, LPD1, LRG1, LSC1, LSC2, LTV1, LYS12, LYS2, LYS4, MAC1, MAK21, MBP1, MCA1, MCD1, MCM1, MCM2,
MCM3, MCM6, MSC7, MCT1, MDG1, MDH1-1, MDL2, MDS3, MED15, MED4, MEF2, MEP1, MEP2, MET1, MET10, MET15, MET16, MET2, MET4, MET6, MEU1, MEX67, MGM101, MHP1, MIH1,
MIR1, MIS11, MIS12, MLH3, MLP1, MLT1, MNL1, MNN10, MNN14, MNR2, MPH1, MPP10, MRP2, MRPL40, MRR2, MRS4, MSB2, MSH2, MSH6, MSN5, MSS11, MSS116, MTG1, MTG2, MTR2,
MTS1, MUB1, MUC1, MUM2, MUP1, MUQ1, MVD, MYO5, NAB3, NAG3, NAG6, NAN1, NAT2, NCE102, NCR1, NCS2, NDT80, NGG1, NHP6A, NHX1, NIK1, NMA111, NMD3, NOC2, NOC4,
NOG1, NOG2, NOP1, NOP10, NOP5, NOT4, NOT5, NPL3, NPR1, NRG1, NRP1, NSA1, NSA2, NSP1, NUP, NUP159, NUP49, NUP85, OAC1, OLE1, OLE2, OPT1, OPT3, OPT7, OPY2,
PAN1, PAN3, PAPALPHA, PBP2, PBS2, PCL7, PDA1, PDC11, PDC2, PDR17, PEP8, PES1, PET127, PET9, PEX4, PEX7, PFK1, PFK2, PGA10, PGA11, PGA14, PGA18, PGA23, PGA25, PGA33,
PGA38, PGA4, PGA42, PGA45, PGA48, PGA52, PGA54, PGA55, PGA56, PGA59, PGA6, PGA62, PGA63, PGA7, PGI1, PHM7, PHO100, PHO112, PHO15, PHO4, PHO81, PHO84, PHO87, PHO89, PHO91,
PHR1, PHR2, PHR3, PIF1, PIL1, PIM1, PIN3, PIN4, PIR1, PKC1, PKH2, PKH3, PLB1, PLB4.5, PLB5, PLC2, PLD1, PMR1, PMT1, PMT4, POB3, POL1, POL3, POM152, POP2,
POT1, PPH21, PPT2, PRD1, PRE5, PRN1, PRO1, PRO3, PRP13, PRP22, PRP8, PRR2, PRS5, PRX1, PSD1, PST3, PTC1, PTC6, PTC7, PTK2, PTP1, PTP3, PTR22, PUP1, PWP2,
PZF1, QCR8, QCR9, QDR2, RAD10, RAD16, RAD18, RAD3, RAD32, RAD52, RAD53, RAD7, RAT1, RBE1, RBF1, RBR3, RBT4, RBT7, RCA1, RCH1, RCK2, RCL1, RDH54, RDN18, RDN25,
RDN58, REP1, RET2, RFA1, RFA2, RFC1, RFG1, RGD3, RHD2, RHD3, RHR2, RIA1, RIB1, RIM1, RIM101, RIM21, RIM8, RIO2, RIP1, RIT1, RIX7, RLI1, RLM1, RNR1, ROA1,
ROD1, ROT2, RPA12, RPA135, RPA190, RPC10, RPC11, RPC53, RPL10, RPL12, RPL13, RPL14, RPL15A, RPL18, RPL19A, RPL2, RPL23A, RPL27A, RPL28, RPL29, RPL3, RPL30, RPL37B, RPL39, RPL40B,
RPL42, RPL43A, RPL4B, RPL5, RPL6, RPL82, RPL9B, RPN2, RPO21, RPO41, RPP0, RPP1B, RPP2A, RPP2B, RPR1, RPS10, RPS13, RPS15, RPS16A, RPS19A, RPS20, RPS21, RPS21B, RPS24, RPS26A,
RPS27, RPS28B, RPS30, RPS42, RPS4A, RPS5, RPS8A, RPS9B, RRN3, RRNL, RRP6, RRP9, RSP5, RTA2, RTA3, RVB2, RVS161, RVS167, RXT3, SAC7, SAH1, SAM2, SAM35, SAM4, SAP10,
SAP9, SAS2, SCH9, SCR1, SCW11, SDA1, SDH1, SDH12, SDH4, SDS24, SEC10, SEC12, SEC13, SEC21, SEC23, SEC24, SEC3, SEC34, SEC6, SEC61, SEF1, SEH1, SEN2, SEO1, SER33,
SET6, SFL1, SFL2, SFP1, SGS1, SGT2, SHM1, SIK1, SIM1, SIN3, SIT1, SIZ1, SKI2, SKI3, SKI8, SKN2, SKN7, SKO1, SLA1, SLR1, SMC4, SMC5, SMF12, SMP2, SNF1,
SNF2, SNQ2, SOD3, SOF1, SOG2, SOU1, SPA2, SPE3, SPF1, SPL1, SPS20, SPT20, SPT23, SPT5, SPT6, SRB1, SRO77, SRP40, SRP54, SSA2, SSB1, SSD1, SSK1, SSK2, SSN6,
SSY5, SSZ1, STD1, STE50, STF2, STP1, STP2, STV1, SUA71, SUB2, SUL2, SUN41, SUP35, SWE1, SWI1, SWI4, SWR1, SYS1, TAL1, TAR1, TAZ1, TBF1, TCC1, TCO89, TCP1,
TEF1, TEF2, TEL1, TFP1, THI20, THS1, TIF11, TIF3, TIF34, TIF35, TIM50, TIM8, TKL1, TLO4, TMA19, TNA1, TOM1, TOM40, TOM6, TOM7, TOP2, TOR1, TOS1, TOS4, TPI1,
TRA1, TRK1, TRM2, TRM9, TRP1, TRP4, TRP5, TRY3, TSM1, TSR1, TUB1, TUF1, TUP1, TYR1, UBA1, UBC15, UFE1, UGA32, UME1, UPC2, URA1, URA2, URA3, URA6, URA7,
UTP18, UTP21, UTP22, UTP5, UTP8, UTP9, VAM3, VAN1, VCX1, VID21, VID27, VMA2, VPS1, VPS13, VPS21, VPS53, VPS70, VRP1, VTC3, WAL1, WAR1, WBP1, WH11, WHI3, WOR4,
WSC2, WSC4, YCP4, YCS4, YMC1, YNK1, YOX1, YST1, YTA6, YTM1, YVC1, YVH1, ZCF1, ZCF10, ZCF11, ZCF15, ZCF2, ZCF21, ZCF29, ZCF3, ZCF7, ZCF9, ZDS1, ZUO1, tE(UUC)7

RNA-seq analysis - WT vs TF Deletion (indirect evidence; PMID 28787458). Strain SN152. Condition: Cells were spotted or spread on YPD medium plates and cultured at 37°C in 5% CO2. Transcription factor gene deletion. Genes positively regulated (1791):
AAF1, AAH1, ABC1, ABD1, ABP1, ACC1, ACE2, ACF2, ACO1, ACO2, ACS2, ACT1, ADAEC, ADE12, ADE17, ADE2, ADE5,7, ADE6, ADE8, ADH1, ADK1, VIP1, AFT2, AGE2, AGP2,
AIP2, AKL1, ALA1, ALG7, ALG9, ALO1, ALS3, ALS5, ALS6, ALS7, ALS9, APC1, APE2, APM1, APR1, ARC1, ARD, ARG4, ARH2, ARL3, ARO1, ARO2, ARO3, ARO4, ARO8,
ARO80, ARP2, ARP3, ARX1, ASC1, ASE1, ASH1, ASN1, ATC1, ATG15, ATP1, ATP16, ATP17, ATP18, ATP19, ATP2, ATP5, ATP9, ATS1, BAS1, BAT21, BCK1, BDF1, BEM2, BFA1,
BFR1, BLM3, BMH1, BMS1, BNA4, BNR1, BOI2, BRE1, BRF1, BRG1, BRN1, BUB1, BUD20, BUD21, BUD22, BUD6, C1_00020C_A, C1_00030C_A, C1_00090W_A, C1_00100C_A, C1_00160C_A, C1_00210C_A, C1_00270W_A, C1_00330C_A, C1_00510W_A,
C1_00540C_A, C1_00570C_A, C1_00980W_A, ORC6, C1_01010W_A, C1_01130W_A, HOT1, C1_01400C_A, C1_01470W_A, C1_01510W_A, C1_01530C_A, C1_01590C_A, C1_01860W_A, C1_02240W_A, C1_02370C_A, C1_02430C_A, PMP5, RSC2, C1_02850W_A, C1_02900C_A, C1_02940C_A, C1_02960C_A, TCB3, C1_03280W_A, ARP7,
C1_03360W_A, C1_03370W_A, C1_03440C_A, C1_03460C_A, C1_03660W_A, C1_03690W_A, C1_04040C_A, C1_04350C_A, NEO1, C1_04820C_A, C1_04850C_A, C1_05250W_A, C1_05360C_A, C1_05610W_A, C1_05630C_A, C1_05660C_A, C1_05720W_A, RSC9, C1_05790W_A, C1_05900W_A, C1_05920W_A, QCR10, SKY1, C1_06190C_A, C1_06470W_A,
C1_06530C_A, C1_06600W_A, C1_06630W_A, C1_06640C_A, C1_06670W_A, C1_06700W_A, C1_06750W_A, C1_06760C_A, C1_06770W_A, C1_06820W_A, C1_06870C_A, C1_06890C_A, C1_06910C_A, C1_06980C_A, C1_07010W_A, C1_07130C_A, C1_07150W_A, C1_07210C_A, C1_07340W_A, C1_07360W_A, C1_07810C_A, C1_07990C_A, C1_08110W_A, OSH2, C1_08240C_A,
C1_08350C_A, C1_08390C_A, C1_08520C_A, YPK1, C1_08700W_A, C1_08780W_A, C1_08820C_A, C1_09210C_A, C1_09280W_A, C1_09320C_A, C1_09350W_A, C1_09430W_A, C1_09710C_A, C1_09740C_A, C1_09750W_A, C1_09790C_A, C1_09810W_A, C1_09820C_A, C1_09950C_A, C1_10090C_A, C1_10110W_A, C1_10120C_A, C1_10350C_A, C1_10420C_A, C1_10440W_A,
GPC1, C1_10470W_A, C1_10750C_A, C1_10840C_A, C1_10880W_A, C1_10890C_A, C1_10910C_A, C1_10920W_A, C1_10950C_A, C1_10960W_A, C1_10970W_A, C1_11020W_A, C1_11090C_A, C1_11250W_A, C1_11270W_A, C1_11430W_A, C1_11610C_A, C1_11720W_A, C1_11730W_A, C1_11770C_A, C1_11860W_A, C1_11930W_A, CWP419, C1_12250C_A, C1_12350W_A,
C1_12440W_A, C1_12680W_A, C1_12980W_A, C1_12990W_A, C1_13010W_A, C1_13030C_A, C1_13040C_A, C1_13060C_A, C1_13130C_A, CGA1, C1_13820C_A, C1_14080W_A, RSC8, C1_14250C_A, C1_14310W_A, C1_14330W_A, AEP3, LSM5, C1_14430C_A, C1_14450C_A, RPN11, C1_14470W_A, C1_14480W_A, C1_14500C_A, C1_14520W_A,
C1_14630C_A, C2_00060C_A, C2_00090W_A, C2_00110W_A, HMA1, C2_00190C_A, PRP18, C2_00220C_A, C2_00270C_A, C2_00360C_A, C2_00410C_A, C2_00540W_A, RSC58, C2_00730C_A, RSC4, C2_01070W_A, VPS54, C2_01220W_A, C2_01420C_A, C2_01490C_A, C2_01500W_A, C2_01530C_A, C2_01690W_A, C2_02050C_A, C2_02420C_A,
C2_02540W_A, C2_02580W_A, C2_02630W_A, BNA32, C2_02650C_A, C2_02720W_A, MUD2, C2_02930C_A, BNA31, C2_02960C_A, C2_03000C_A, C2_03020C_A, C2_03410W_A, C2_03420C_A, C2_03490C_A, C2_03780C_A, C2_04130W_A, C2_04160W_A, C2_04170C_A, C2_04300C_A, CWR1, C2_04870C_A, C2_05040C_A, C2_05160C_A, C2_05170W_A,
C2_05270W_A, C2_05410W_A, C2_05530C_A, SNP1, C2_05580W_A, C2_05640W_A, C2_05830C_A, C2_05840W_A, C2_05910W_A, C2_06120C_A, C2_06200C_A, C2_06230W_A, C2_06320W_A, C2_06480W_A, C2_06800C_A, C2_06920C_A, C2_07000W_A, SNF12, C2_07110C_A, C2_07190C_A, C2_07290W_A, C2_07360W_A, C2_07370W_A, C2_07390C_A, NAM8,
C2_07540W_A, C2_07550W_A, C2_07610C_A, C2_07740W_A, C2_07910C_A, C2_08020C_A, C2_08030W_A, C2_08060W_A, C2_08320C_A, C2_08900W_A, C2_08990C_A, C2_09100C_A, RHA1, C2_09500W_A, C2_09510C_A, C2_09910C_A, C2_10460C_A, MIG2, C2_10630W_A, C2_10650W_A, C2_10670W_A, C2_10720C_A, C2_10730W_A, C2_10740C_A, ORC2,
C2_10790C_A, C2_10810W_A, C2_10820C_A, C2_10830W_A, C2_10850C_A, C2_10860C_A, C2_10870W_A, C3_00010C_A, C3_00030C_A, C3_00100W_A, C3_00120W_A, C3_00130C_A, C3_00140W_A, C3_00150W_A, C3_00160C_A, C3_00190W_A, C3_00410C_A, C3_00420W_A, C3_00450C_A, C3_00470W_A, C3_00570C_A, C3_00590W_A, C3_00660W_A, C3_00730W_A, C3_00790W_A,
C3_00830C_A, EIS1, C3_00940W_A, C3_01180C_A, C3_01260C_A, C3_01520C_A, C3_01560W_A, C3_01590W_A, C3_01660W_A, C3_01670W_A, C3_01690W_A, C3_01800C_A, PMP3, C3_02020W_A, C3_02030W_A, PSP2, C3_02180C_A, STH1, C3_02710W_A, C3_02760C_A, C3_02880W_A, C3_02890C_A, C3_02900W_A, C3_02910W_A, C3_02980C_A,
C3_02990C_A, C3_03000W_A, C3_03100C_A, C3_03110W_A, C3_03230C_A, C3_03260W_A, MSL5, C3_03330C_A, C3_03440C_A, C3_03460C_A, C3_03560W_A, PHB12, C3_03860W_A, C3_03920W_A, C3_04230W_A, SNU13, C3_04590W_A, C3_04690C_A, C3_04700W_A, C3_04740C_A, C3_04810C_A, C3_05140C_A, C3_05150W_A, C3_05160C_A, C3_05320W_A,
C3_05880C_A, HAL3, C3_05990C_A, C3_06110C_A, C3_06150W_A, C3_06160C_A, C3_06170C_A, C3_06280W_A, C3_06350W_A, C3_06370C_A, C3_06390W_A, C3_06420C_A, C3_06440W_A, C3_06490W_A, C3_06640W_A, TAF12, C3_06830C_A, C3_06940W_A, C3_07110W_A, C3_07280C_A, C3_07370W_A, C3_07380W_A, C3_07400W_A, C3_07460W_A, PRP19,
C3_07540C_A, C3_07550C_A, C3_07630C_A, HIR3, C3_07700W_A, C3_07740W_A, C3_07770C_A, C3_07800C_A, C3_07820W_A, C3_07850W_A, C3_07880C_A, C3_07900C_A, C3_07910W_A, C3_07920W_A, C3_07930C_A, C3_07940W_A, VMA6, C4_00030C_A, C4_00050W_A, C4_00060W_A, C4_00070C_A, C4_00230W_A, C4_00250W_A, C4_00260W_A, C4_00330C_A,
C4_00380W_A, C4_00420C_A, C4_00460C_A, C4_00470C_A, C4_00490W_A, C4_00590C_A, C4_00690C_A, C4_00730C_A, C4_00810C_A, C4_00820W_A, C4_00880W_A, C4_01420W_A, C4_01710C_A, C4_01720C_A, C4_01800W_A, C4_02260C_A, C4_02570C_A, C4_02580W_A, C4_02680C_A, C4_02690W_A, C4_02780W_A, C4_02850W_A, C4_02960W_A, DNF3, C4_03150W_A,
C4_03160C_A, C4_03190W_A, AIF1, C4_03700W_A, C4_03830W_A, C4_04240C_A, C4_04390W_A, SAK1, C4_04500C_A, C4_04510W_A, C4_04520W_A, C4_04660C_A, C4_04720W_A, C4_04800W_A, C4_04810C_A, C4_04870C_A, C4_04920W_A, C4_05010W_A, C4_05180C_A, C4_05260W_A, SEG1, C4_05630W_A, C4_05650W_A, C4_05740C_A, C4_05790W_A,
C4_05980C_A, MZT1, C4_06090C_A, NUM11, C4_06210C_A, C4_06680C_A, C4_06710W_A, RVB1, C4_06850C_A, C4_07040W_A, C4_07060W_A, C4_07080C_A, BRR2, C4_07130W_A, C4_07150W_A, C4_07160W_A, C4_07170C_A, C4_07200C_A, C4_07210W_A, C4_07220C_A, C4_07240W_A, C4_07260W_A, C5_00030W_A, C5_00040C_A, C5_00050W_A,
C5_00060C_A, C5_00080C_A, C5_00120W_A, C5_00130C_A, C5_00150C_A, C5_00160W_A, C5_00170W_A, C5_00260W_A, C5_00280C_A, C5_00320W_A, C5_00380W_A, C5_00510W_A, C5_00790C_A, C5_01110W_A, PPR4, C5_01220W_A, C5_01540W_A, C5_01550C_A, C5_01960C_A, C5_02010C_A, C5_02020C_A, C5_02040W_A, C5_02130W_A, C5_02480W_A, C5_02780W_A,
C5_02850W_A, C5_03000C_A, C5_03140C_A, C5_03290C_A, C5_03470C_A, C5_03480C_A, C5_03550W_A, C5_03570W_A, C5_03630C_A, C5_03640W_A, C5_03700C_A, C5_03810C_A, C5_04330W_A, C5_04350C_A, C5_04640C_A, C5_04710W_A, C5_04720C_A, COR1, C5_05270C_A, C5_05340W_A, C5_05350W_A, C5_05360C_A, C5_05440C_A, C5_05460C_A, C6_00080C_A,
C6_00090W_A, RHT1, C6_00120W_A, C6_00170C_A, C6_00190W_A, NUO3, C6_00210W_A, C6_00230W_A, C6_00260W_A, C6_00290W_A, OCT1, C6_00390W_A, SME1, C6_00770C_A, C6_00800C_A, C6_00920W_A, C6_00940C_A, C6_01040C_A, C6_01550C_A, C6_01780C_A, C6_01890C_A, C6_01980C_A, C6_02020C_A, SLM2, C6_02090C_A,
C6_02140W_A, C6_02310W_A, C6_02330W_A, C6_02350C_A, C6_02480W_A, C6_02690C_A, C6_02810C_A, C6_02880W_A, C6_02900C_A, C6_02930W_A, C6_03130W_A, C6_03440W_A, C6_03460W_A, C6_03540W_A, C6_03550C_A, C6_03990C_A, C6_04100W_A, C6_04140C_A, C6_04250W_A, C6_04290W_A, C6_04420W_A, C6_04440C_A, C6_04450W_A, C6_04470C_A, C6_04510C_A,
C6_04530C_A, C6_04550C_A, C6_04560W_A, C6_04650W_A, C7_00010C_A, C7_00030W_A, C7_00040C_A, C7_00070C_A, C7_00160C_A, C7_00190W_A, C7_00200W_A, C7_00210C_A, C7_00220W_A, C7_00230W_A, C7_00250C_A, C7_00270W_A, C7_00330C_A, C7_00410C_A, C7_00430W_A, C7_00490C_A, C7_00500W_A, CTR9, C7_00830C_A, C7_01000C_A, C7_01030C_A,
MSC3, C7_01100C_A, C7_01170C_A, C7_01210C_A, C7_01270C_A, C7_01490W_A, C7_01650W_A, C7_01660C_A, C7_01940C_A, C7_01950W_A, C7_02110W_A, C7_02420C_A, C7_02430C_A, C7_02600C_A, C7_02610C_A, C7_02780W_A, C7_03050W_A, C7_03200C_A, C7_03270W_A, C7_03400C_A, C7_03480W_A, C7_03660C_A, C7_03890C_A, SSQ1, C7_04090C_A,
ENV7, C7_04140C_A, C7_04150W_A, C7_04200C_A, C7_04210C_A, C7_04240C_A, C7_04260W_A, SYF2, C7_04310C_A, C7_04340C_A, CAM1, CAR2, CAS4, CAS5, CBK1, CCC1, CCR4, CCT2, CCT3, CCT5, CCT6, CCT8, CDC11, CDC14, CDC15,
CDC19, CDC20, CDC23, CDC39, CDC45, CDC46, CDC47, CDC48, CDC5, CDC50, CDC60, CDC73, CDL1, CDR1, CEF1, CEF3, CEM1, CET1, CFL2, CFL5, CGT1, CHA1, CHR1, CHS1, CHS3,
CHS5, CHS8, CHT1, CHT2, CHT3, CIC1, CIS2, CIT1, CKA1, CKB1, CLB2, CLB4, CLG1, CNH1, CNT, COF1, COX7, CPH1, CPR6, CRC1, CRH11, CRH12, CRK1, CRN1, CRZ1,
CR_00040C_A, CR_00060C_A, CR_00110W_A, CR_00130C_A, NGS1, CR_00230W_A, CR_00340C_A, CR_00350W_A, CR_00890C_A, CR_00910W_A, TAF10, CR_01410C_A, CR_01420W_A, CR_01440C_A, CR_01600C_A, CR_01630C_A, PRP24, CR_01780W_A, BIO4, CR_01950W_A, CR_02030C_A, CR_02120C_A, FRK1, CR_02430C_A, CR_02460W_A,
CR_02470W_A, CR_02610C_A, ATG13, CR_02930W_A, CR_02970C_A, CR_03020C_A, CR_03200C_A, CR_03350C_A, CR_03400W_A, CR_03530W_A, CR_03620C_A, CR_03700C_A, TAF12L, CR_03940W_A, CR_03980W_A, CR_04110W_A, CR_04140W_A, CR_04160C_A, CR_04170W_A, CR_04240C_A, CR_04300W_A, CR_04330W_A, CR_04390C_A, CR_04450C_A, CR_04500C_A,
CR_04600W_A, CR_05210W_A, CR_05360C_A, CR_05450C_A, CR_05550C_A, MDM36, CR_05760C_A, CR_06040W_A, CR_06060W_A, CR_06140W_A, CR_06550C_A, CR_06680C_A, CR_06790C_A, CR_06820W_A, CR_06840W_A, CR_07080W_A, CR_07120C_A, CR_07190W_A, CR_07200W_A, CR_07460C_A, FUN30, DBP6, CR_07760W_A, CR_07870W_A, CR_07910C_A,
CR_08000C_A, CR_08050C_A, CR_08110W_A, CR_08200C_A, CR_08280W_A, CR_08290W_A, CR_08300C_A, CR_08330W_A, CR_08400C_A, CR_08410W_A, CR_08430W_A, CR_08440W_A, CR_08450C_A, CR_08470W_A, CR_08480C_A, CR_08500W_A, UBC9, CR_08590W_A, CR_08620C_A, CR_08640C_A, CR_08680C_A, CR_08710W_A, CR_08900C_A, CR_08940W_A, CR_09640C_A,
CR_09800C_A, CR_10040W_A, CR_10290C_A, CR_10410C_A, CR_10470C_A, CR_10510W_A, CR_10530W_A, VPS3, CR_10600C_A, BPL1, CR_10640W_A, CR_10750C_A, CR_10770W_A, CR_10800C_A, CR_10810C_A, SMD1, CR_10830C_A, CSE4, CSM3, CST20, CTA2, CTA24, CTA26, CTA3, CTA4,
CTA7, CTA8, CTR1, CTR2, CUP1, CUP2, CUP5, CWT1, CYC3, CYK3, CYM1, CYP5, CYS3, CYS4, CYT2, CZF1, DAD4, DAL1, DAL4, DBF4, DBP2, DBP3, DBP7, DBP8, DCP2,
DCR1, DCW1, DDI1, DED1, DED81, DEF1, DES1, DFG5, DFI1, DHH1, DIP2, DIP5, DLD1, DLD2, DNA2, DOA1, DOT1, DOT6, DPB4, DPM2, DPP2, DPS1-1, DRG1, DRS1, DTD2,
DUN1, DUO1, DUR4, DUS4, DYN1, EAF7, EAP1, EBP1, ECM14, ECM15, ECM17, ECM3, ECM33, ECM7, EFB1, EFG1, EFT2, EGD2, ELF1, ELP3, EMC9, ENA21, ENG1, ENO1, ENP2,
ENT3, EPL1, ERB1, ERF1, ERG10, ERG12, ERG13, ERG5, ERG8, ERP5, EST1, ETR1, EXO1, FAD3, FAL1, FAS1, FAS2, FAT1, FAV3, FBA1, FCY2, FCY23, FDH3, FET34, FGR15,
FGR23, FGR32, FGR41, FGR44, FGR50, FGR6-1, FGR6-10, FGR6-4, FHL1, FKH2, FLC3, FLO8, FLO9, FLU1, FMA1, FRE30, FRE7, FRS1, FRS2, FTR2, FUM12, FUN12, FUR4, GAP1, GAP4,
GAP5, GAP6, GAR1, GBP2, GCD1, GCD11, GCD2, GCD6, GCD7, GCN1, GCN20, GCN3, GCN4, GCR3, GCV2, GDA1, GDE1, GDH3, GDI1, GDS1, GIN1, GIN4, GIS2, GLC7, GLN1,
GLN4, GLO3, GLT1, GND1, GNP1, GOR1, GPD2, GPM1, GRF10, GRS1, GSH2, GSP1, GUA1, GUS1, GUT1, GUT2, GYP1, GYP5, HAL21, HAL22, HAP5, HAS1, HAT2, HBR3, HCA4,
HCM1, HCR1, HDA1, HEM1, HEM15, HEM2, HET1, HEX1, HGT10, HGT20, HGT7, HGT8, HHF1, HHO1, HHT21, HIS1, HIS4, HIS5, HLJ1, HMG1, HMO1, HMT1, HNT2, HOF1, HOM2,
HOM3, HPC2, HPT1, HRT1, HSE1, HSL1, HSP90, HST3, HST7, HTA1, HTA2, HTB1, HTS1, HWP1, HXK1, HYR1, HYR3, HYR4, HYS2, IAH1, IDH1, IDH2, IDP1, IFF3, IFF6,
IFF9, IFM1, IFM3, IFU5, IHD1, ILS1, ILV1, ILV2, ILV3, ILV5, IMH3, IMP1, IMP4, INO2, INT1, IPP1, IQG1, IRO1, IRR1, IRS4, ITS1, ITS2, JIP5, KAR3, KAR4,
KCH1, KEL1, KGD1, KIN2, KIN3, KIP3, KIS1, KRE30, KRE9, KRS1, KTI12, LAB5, LAS1, LAT1, LEU2, LEU3, LEU4, LEU5, LIG1, LIP5, LPD1, LRG1, LSC1, LSC2, LTE1,
LTV1, LYS12, LYS2, LYS21, LYS22, LYS4, MAC1, MAK21, MAK5, MBP1, MCA1, MCD1, MCM1, MCM2, MCM3, MCM6, MSC7, MDG1, MDH1-1, MDL2, MDN1, MDS3, MED15, MED21, MEF2,
MEP2, MES1, MET1, MET10, MET14, MET15, MET16, MET2, MET4, MET6, MEU1, MEX67, MFG1, MGM101, MIA40, MIF2, MIH1, MIR1, MIS11, MIS12, MKC1, MLH3, MLP1, MLT1, MMD1,
MMS22, MNL1, MNN10, MNN14, MNR2, MOB1, MPH1, MPP10, MPS1, MRP2, MRPL19, MRPL27, MRPL40, MRPL8, MRPS9, MRR2, MSB1, MSB2, MSH6, MSS11, MSS116, MSS51, MST1, MTG1, MTG2,
MTR2, MTS1, MUB1, MUC1, MUM2, MUP1, MUQ1, MVD, MXR1, MYO2, MYO5, NAB3, NAG3, NAG6, NAM2, NAM7, NAN1, NAT2, NCE102, NCS2, NDT80, NGG1, NIK1, NIP1, NMA111,
NMD3, NOC2, NOC4, NOG1, NOG2, NOP1, NOP10, NOP14, NOP15, NOP4, NOP5, NOT3, NOT4, NOT5, NPL3, NPR2, NRG1, NRM1, NRP1, NSA1, NSA2, NSP1, NUC2, NUP159, NUP188,
NUP49, NUP85, OFI1, OLE1, OLE2, OPT1, OPT7, OPT8, OPY2, ORC1, PAN1, PAN3, PAPALPHA, PBP2, PBS2, PCL7, PDA1, PDC11, PDC2, PDR17, PDX1, PEL1, PES1, PET127, PET9,
PEX13, PFK1, PFK2, PGA10, PGA14, PGA18, PGA23, PGA25, PGA33, PGA38, PGA4, PGA48, PGA52, PGA54, PGA55, PGA56, PGA59, PGA6, PGA61, PGA62, PGA63, PGA7, PGI1, PGK1, PHB1,
PHM7, PHO13, PHO4, PHO84, PHO87, PHO89, PHR1, PHR2, PHR3, PIF1, PIN3, PIN4, PIR1, PKC1, PKH3, PLB1, PLB5, PLD1, PMA1, PMI1, PMR1, PMT1, PMT4, PMT6, POB3,
POL1, POL2, POL3, POL93, POM152, POP2, PPH21, PPT2, PRE5, PRO1, PRO3, PRP13, PRP22, PRP3, PRP5, PRP8, PRS1, PRS5, PRX1, PST3, PTC1, PTC5, PTC7, PTK2, PTP1,
PTP3, PTR22, PUP1, PUT3, PWP1, PWP2, QCR8, QCR9, QDR2, RAD10, RAD16, RAD3, RAD32, RAD51, RAD52, RAD53, RAP1, RAT1, RBE1, RBF1, RBR3, RBT1, RBT4, RCA1, RCL1,
RDH54, RDN25, RDN58, REG1, REP1, RET2, RFA1, RFA2, RFC1, RFC4, RFG1, RFX1, RGD3, RHR2, RIA1, RIB1, RIM101, RIM8, RIO2, RIP1, RIX7, RLI1, RLM1, RNH35, RNR1,
RNR21, ROA1, ROT2, RPA12, RPA135, RPA190, RPA34, RPC10, RPC11, RPC53, RPF1, RPG1A, RPL10, RPL10A, RPL12, RPL13, RPL14, RPL15A, RPL16A, RPL17B, RPL18, RPL19A, RPL2, RPL21A, RPL23A,
RPL25, RPL27A, RPL28, RPL29, RPL3, RPL30, RPL32, RPL37B, RPL40B, RPL43A, RPL4B, RPL5, RPL6, RPL82, RPL9B, RPN2, RPO21, RPO26, RPO41, RPP0, RPP1A, RPP1B, RPP2A, RPP2B, RPR1,
RPS1, RPS10, RPS13, RPS14B, RPS15, RPS16A, RPS19A, RPS20, RPS21, RPS21B, RPS22A, RPS24, RPS25B, RPS26A, RPS27, RPS28B, RPS30, RPS42, RPS4A, RPS5, RPS7A, RPS8A, RPS9B, RRN3, RRP15,
RRP6, RRP9, RRS1, RSM22, RSP5, RSR1, RTS1, RVB2, RVS161, RVS167, RXT3, SAC7, SAH1, SAM2, SAM35, SAM4, SAP9, SAS10, SCH9, SCR1, SCW11, SDA1, SDH1, SDH12, SDH4,
SDS24, SEC10, SEC12, SEC13, SEC21, SEC23, SEC24, SEC3, SEC6, SEC61, SEC7, SEF1, SEN1, SEN2, SEO1, SER1, SER2, SER33, SET2, SFL1, SFL2, SFP1, SFU1, SGD1, SGO1,
SGS1, SGT1, SGT2, SHE3, SHM1, SIK1, SIM1, SIN3, SIT1, SIZ1, SKI2, SKI3, SKI8, SKN1, SKN2, SKN7, SKO1, SLA1, SLN1, SLP2, SLR1, SMC1, SMC3, SMC4, SMC5,
SMC6, SNF1, SNF2, SNF5, SNO1, SNQ2, SOD3, SOF1, SOG2, SOK1, SPA2, SPB1, SPE3, SPL1, SPO7, SPS20, SPT20, SPT5, SPT6, SRB1, SRO77, SRP40, SRP54, SSA2, SSB1,
SSC1, SSD1, SSF1, SSK2, SSN6, SSY5, SSZ1, STD1, STE50, STP1, STT3, SUA71, SUB2, SUI2, SUI3, SUL2, SUN41, SUP35, SUR2, SUR7, SWD1, SWD2, SWE1, SWI1, SWI4,
SWI6, SWR1, SYG1, SYS1, TAF145, TAL1, TAR1, TAZ1, TBF1, TCC1, TCO89, TCP1, TDH3, TEC1, TEF1, TEF2, TEL1, TFA1, TFG1, THR4, THS1, TIF, TIF11, TIF3, TIF34,
TIF35, TIF4631, TIM44, TIM50, TIM54, TIM8, TIP41, TKL1, TLO10, TLO16, TLO34, TLO4, TLO9, TMA19, TOK1, TOM1, TOM40, TOM6, TOM7, TOP2, TOR1, TOS1, TOS4, TPI1, TPO4,
TPT1, TRA1, TRK1, TRM2, TRM9, TRP1, TRP2, TRP4, TRP5, TRY3, TSA1, TSA1B, TSM1, TSR1, TSR2, TUB1, TUB4, TUF1, TUP1, TYR1, TYS1, UBA1, UBI3, UBR1, UFE1,
ULP1, ULP3, UME1, UPC2, URA1, URA2, URA3, URA6, URA7, USO6, UTP13, UTP18, UTP20, UTP21, UTP22, UTP4, UTP5, UTP8, UTP9, VAC7, VAN1, VCX1, VID21, VID27, VMA11,
VMA2, VPS53, VRP1, VTC3, WAL1, WAR1, WBP1, WHI3, WOR1, WOR2, WOR3, WOR4, WSC2, WSC4, YAH1, YBN5, YCK2, YCP4, YCS4, YDJ1, YHM2, YMC1, YML6, YNK1, YOX1,
YST1, YTA6, YTM1, YVC1, ZCF11, ZCF21, ZCF27, ZCF3, ZCF30, ZCF35, ZDS1, ZPR1, ZSF1, ZUO1, tE(UUC)1, tR(CCG)1

RNA-seq analysis - WT vs TF Deletion (indirect evidence; PMID 28787458). Strain SN152. Condition: Cells were spotted or spread on YPD medium plates and cultured at 37°C in air. Transcription factor gene deletion. Genes negatively regulated (1403):
AAT1, AAT22, ABG1, ACB1, ACP1, ACP12, ADH2, ADK1, AGC1, AGE3, AGM1, AGO1, AHA1, AHP1, AHP2, ALD6, ALG11, ALG2, ALG8, ALI1, ALR1, ALT1, AMN1, AMS1, APA2,
APL5, APN1, APN2, APT1, ARA1, ARC18, ARC19, ARC35, ARE2, ARF3, ARG1, ARG2, ARG3, ARG8, ARG83, ARO10, ARO3, ARP9, ARR3, ASG1, ASG7, ASR3, ATF1, ATG9, ATM1,
ATP20, ATP3, ATP7, ATX1, AUT7, AVT7, AXL1, BET4, BIG1, BIO32, BLP1, BMT9, BTS1, BUB3, BUD31, BUD7, BUL1, BUL4, BZZ1, C1_00190C_A, C1_00200C_A, NAA25, C1_00410C_A, C1_00450C_A, C1_00460W_A,
C1_00700W_A, C1_00790W_A, C1_00810W_A, C1_00860W_A, GEM1, C1_01090C_A, GAC1, C1_01610C_A, C1_01620C_A, C1_01680C_A, C1_01710W_A, C1_01940C_A, C1_01950C_A, C1_02020W_A, ATG5, C1_02220C_A, C1_02270C_A, C1_02290C_A, C1_02310C_A, C1_02320C_A, C1_02330C_A, C1_02410C_A, C1_02450C_A, C1_02490C_A, C1_02500W_A,
C1_02510W_A, C1_02770W_A, C1_02800W_A, C1_03120W_A, C1_03270W_A, C1_03720C_A, C1_03750W_A, C1_03790C_A, C1_03910C_A, NUE2, C1_03940W_A, C1_03950C_A, C1_03990W_A, C1_04090C_A, C1_04120C_A, C1_04150C_A, C1_04160C_A, C1_04200C_A, C1_04280C_A, C1_04370C_A, C1_04470C_A, C1_04560W_A, C1_04580C_A, C1_04620W_A, C1_04700C_A,
C1_04720W_A, C1_04930C_A, C1_04960C_A, C1_04970W_A, C1_05160C_A, C1_05230W_A, C1_05370C_A, C1_05440C_A, C1_05450W_A, C1_05520W_A, C1_05740C_A, C1_05800C_A, C1_05950C_A, C1_05980W_A, C1_05990C_A, C1_06030C_A, C1_06070W_A, C1_06120C_A, C1_06200W_A, C1_06350W_A, C1_06360W_A, C1_06390W_A, C1_06410W_A, C1_06440C_A, C1_06720C_A,
C1_06800W_A, RTT102, C1_07100C_A, C1_07160C_A, C1_07220W_A, C1_07280C_A, C1_07400C_A, C1_07510W_A, C1_07590C_A, C1_07610C_A, C1_07630W_A, C1_07690C_A, C1_07780W_A, C1_07840W_A, C1_07960W_A, NUO4, C1_08080C_A, C1_08340C_A, C1_08440C_A, C1_08470W_A, C1_08490W_A, C1_08610C_A, C1_08690W_A, C1_08730W_A, C1_08890C_A,
C1_08920W_A, C1_08970W_A, C1_09020W_A, C1_09060C_A, C1_09070W_A, C1_09110W_A, MNN47, C1_09310C_A, C1_09330W_A, C1_09340C_A, C1_09390W_A, C1_09470C_A, C1_09520C_A, C1_09550W_A, C1_09620C_A, RFA3, C1_09770W_A, CUB1, C1_09980C_A, C1_10060C_A, C1_10080W_A, C1_10140C_A, C1_10200C_A, C1_10280C_A, C1_10310W_A,
C1_10340W_A, C1_10360C_A, C1_10520W_A, C1_10540C_A, C1_10560C_A, C1_10810W_A, C1_11000C_A, C1_11080W_A, C1_11100W_A, C1_11110C_A, C1_11120C_A, C1_11320C_A, C1_11410C_A, C1_11510C_A, C1_11580W_A, C1_11760C_A, C1_11800C_A, C1_11850W_A, C1_11910W_A, C1_11920W_A, C1_12000C_A, C1_12240C_A, C1_12370W_A, C1_12480W_A, C1_12540W_A,
C1_12610W_A, C1_12630C_A, C1_12640W_A, MMS2, C1_12660W_A, C1_12690C_A, C1_12700W_A, C1_12710C_A, C1_12760W_A, C1_12820C_A, C1_12840W_A, C1_12880C_A, C1_12920C_A, C1_12930C_A, C1_13000W_A, C1_13190W_A, C1_13240W_A, C1_13270W_A, C1_13280C_A, C1_13290W_A, C1_13370W_A, C1_13380W_A, C1_13390W_A, C1_13430C_A, C1_13560W_A,
C1_13650C_A, C1_13690C_A, C1_13720W_A, C1_13750C_A, C1_13790C_A, C1_14030W_A, C1_14190C_A, C1_14530W_A, C2_00400C_A, C2_00600C_A, C2_00760C_A, C2_00770W_A, C2_00860C_A, C2_00870W_A, C2_00920W_A, C2_01160W_A, C2_01190C_A, C2_01230W_A, RPN9, C2_01340W_A, C2_01440C_A, C2_01510C_A, C2_01630W_A, C2_01660C_A, C2_01720C_A,
C2_01730W_A, C2_01740C_A, C2_01760C_A, C2_01820C_A, C2_01860C_A, C2_01900C_A, C2_01910W_A, C2_01920C_A, C2_01930C_A, C2_01960C_A, C2_02090W_A, C2_02120W_A, C2_02150C_A, ZRT3, ZRC1, C2_02260W_A, C2_02270C_A, C2_02280W_A, C2_02310W_A, C2_02330W_A, C2_02410W_A, SDH8, ERI1, C2_03110W_A, C2_03170W_A,
C2_03450W_A, MNN42, C2_03800C_A, C2_03890W_A, C2_03950W_A, C2_04000C_A, C2_04320W_A, C2_04330C_A, TIF33, C2_04380C_A, C2_04400W_A, C2_04490W_A, C2_04520C_A, C2_04620W_A, C2_04700C_A, C2_04730W_A, C2_04770W_A, C2_04780W_A, C2_04820W_A, C2_04830W_A, C2_04960C_A, C2_05020W_A, C2_05080C_A, C2_05290C_A, C2_05300C_A,
C2_05400W_A, C2_05520W_A, ECS2, C2_05570C_A, C2_05760C_A, C2_05800C_A, C2_05870W_A, C2_05960C_A, C2_05990C_A, C2_06160W_A, C2_06260W_A, C2_06490W_A, C2_06530W_A, C2_06570C_A, SKY2, C2_06610C_A, C2_06650C_A, C2_06710W_A, C2_06750C_A, C2_06770W_A, C2_06850W_A, HSH49, ZTA1, C2_07080C_A, C2_07140W_A,
C2_07220W_A, C2_07280W_A, C2_07510W_A, C2_07620W_A, C2_07630C_A, C2_07640W_A, C2_07720C_A, C2_07800W_A, C2_07810W_A, C2_07860W_A, C2_07870C_A, C2_08160C_A, C2_08180C_A, C2_08330W_A, C2_08390W_A, C2_08420W_A, C2_08460C_A, C2_08510W_A, C2_08540C_A, C2_08620W_A, C2_08630C_A, C2_08650W_A, C2_08690C_A, C2_08700C_A, C2_08720W_A,
